pyridoxal 5'-phosphate salvage I

Organisms with evidence: Arabidopsis thaliana col, Escherichia coli K-12 substr. MG1655, Homo sapiens
Source: MetaCyc

Identifier: PLPSAL-PWY
Synonyms: vitamin B6 salvage I
Pathway class: Vitamin B6 Biosynthesis
Part of: superpathway of pyridoxal 5'-phosphate biosynthesis and salvage
Expected taxonomic range: Metazoa; Fungi; Bacteria; Viridiplantae
References: PMID 323431, 8764513, 9537380

Summary:
Pyridoxal 5'-phosphate (PLP), a coenzyme for many enzymes that participate in amino acid and glycogen metabolism, can be synthesized de novo and by salvage pathways from pyridoxal, pyroxidine and pyridoxamine that might be present in the environment.

In this pathway PLP is synthesized by a salvage pathway from pyridoxal, pyroxidine and pyridoxamine, which are taken up from the environment and utilized.

Reaction steps:
1. H+ + NADPH + pyridoxal <=> NADP+ + pyridoxine (EC 1.1.1.65; PYRIDOXINE-4-DEHYDROGENASE-RXN)
   enzyme: pyridoxine 4-dehydrogenase/pyridoxal reductase [Saccharomyces cerevisiae], encoded by YPR127W
   enzyme: pyridoxal reductase [Arabidopsis thaliana], encoded by PLR1 (At5g53580)
   enzyme: pyridoxine 4-dehydrogenase [Escherichia coli], encoded by pdxI (b1406); located in cytosol
2. ATP + pyridoxine => H+ + ADP + pyridoxine 5'-phosphate (EC 2.7.1.35; PNKIN-RXN)
   enzyme: pyridoxal kinase [Escherichia coli], encoded by pdxK (b2418); cofactors: Mg2+, K+; inhibited by pyridoxal 5'-phosphate, AMP (competitive), pyridoxal, 5-deoxypyridoxal (competitive); located in cytosol
   enzyme: pyridoxal kinase [Homo sapiens], encoded by PDXK (PRED79)
   enzyme: pyridoxine kinase [Escherichia coli], encoded by pdxK (b2418); cofactors: Mg2+; located in cytosol
   enzyme: pyridoxine kinase [Saccharomyces cerevisiae], encoded by BUD16 (YEL029C)
3. oxygen + pyridoxine 5'-phosphate => hydrogen peroxide + pyridoxal 5'-phosphate (EC 1.4.3.5; PNPOXI-RXN)
   enzyme: pyridoxine 5'-phosphate oxidase [Saccharomyces cerevisiae], encoded by PDX3 (YBR035C); cofactors: FMN
   enzyme: pyridoxine 5'-phosphate oxidase [Escherichia coli], encoded by pdxH (b1638); cofactors: FMN; inhibited by pyridoxal 5'-phosphate (mixed), 4-deoxypyridoxine 5'-phosphate (competitive); located in cytosol
   enzyme: pyridoxine 5'-phosphate oxidase [Arabidopsis thaliana], encoded by PPOX3 (At5g49970)
   enzyme: pyridoxine 5'-phosphate oxidase II, gene not recorded (protein pyridoxine/pyridoxamine 5'-phosphate oxidase); inhibited by Zn2+, Hg2+, Cd2+
   enzyme: pyridoxine-5'-phosphate oxidase [Homo sapiens], encoded by PNPO (Q9NVS9)
   enzyme: pyridoxine 5'-phosphate oxidase I, gene not recorded
4. ATP + pyridoxamine => H+ + ADP + pyridoxamine 5'-phosphate (EC 2.7.1.35; PYRAMKIN-RXN)
   enzyme: pyridoxal kinase [Homo sapiens], encoded by PDXK (PRED79)
   enzyme: pyridoxamine kinase [Escherichia coli], encoded by pdxK (b2418); located in cytosol
   enzyme: pyridoxamine kinase [Saccharomyces cerevisiae], encoded by BUD16 (YEL029C)
5. oxygen + H2O + pyridoxamine 5'-phosphate => ammonium + hydrogen peroxide + pyridoxal 5'-phosphate (EC 1.4.3.5; PMPOXI-RXN)
   enzyme: pyridoxamine 5'-phosphate oxidase [Escherichia coli], encoded by pdxH (b1638); cofactors: FMN; inhibited by pyridoxal 5'-phosphate (mixed), 4-deoxypyridoxine 5'-phosphate (competitive); located in cytosol
   enzyme: pyridoxamine 5'-phosphate oxidase, gene not recorded (protein pyridoxine/pyridoxamine 5'-phosphate oxidase); inhibited by Hg2+, Zn2+, Cd2+
   enzyme: pyridoxiamine 5'- phosphate oxidase [Saccharomyces cerevisiae], encoded by PDX3 (YBR035C)
   enzyme: pyridoxamine 5'-phosphate oxidase [Arabidopsis thaliana], encoded by PPOX3 (At5g49970)
   enzyme: pyridoxine-5'-phosphate oxidase [Homo sapiens], encoded by PNPO (Q9NVS9)
6. pyridoxal + ATP => pyridoxal 5'-phosphate + H+ + ADP (EC 2.7.1.35; PYRIDOXKIN-RXN)
   enzyme: pyridoxal kinase [Triticum aestivum], encoded by PdxK (Q69G22)
   enzyme: pyridoxal kinase [Saccharomyces cerevisiae], encoded by BUD16 (YEL029C)
   enzyme: pyridoxal kinase, gene not recorded (protein pyridoxal kinase subunit); activated by Zn2+
   enzyme: pyridoxal kinase [Escherichia coli], encoded by pdxY (b1636), pdxK (b2418); located in cytosol
   enzyme: pyridoxal kinase [Homo sapiens], encoded by PDXK (PRED79)
   enzyme: pyridoxal kinase [Arabidopsis thaliana], encoded by PK

Genes (13): YPR127W, PLR1, pdxI, pdxK, PDXK, BUD16, PDX3, pdxH, PPOX3, PNPO, PdxK, pdxY, PK
